Organism: Homo sapiens
Specific function: Nonselective, high-affinity receptor for both orexin-A and orexin-B neuropeptides (PubMed:9491897, PubMed:26950369). Triggers an increase in cytoplasmic Ca(2+) levels in response to orexin-A binding (PubMed:9491897, PubMed:26950369).
Domains: 7tm_1 (PF00001), Orexin_rec2 (PF03827)

Associated metabolites:
Suvorexant

Pathways:
Neuroactive ligand-receptor interaction (map04080)

Gene Ontology:
Biological process: G-protein coupled receptor signaling pathway; regulation of circadian sleep/wake cycle, wakefulness; circadian sleep/wake cycle process; neuropeptide signaling pathway; feeding behavior; phospholipase C-activating G-protein coupled receptor signaling pathway; cytosolic calcium ion homeostasis; synaptic transmission
Cellular component: synapse; plasma membrane; integral to plasma membrane
Molecular function: G protein-coupled receptor activity; neuropeptide receptor activity; orexin receptor activity; peptide hormone binding

References:
PMID 14574404, PMID 9491897, PMID 11340621, PMID 11283317, PMID 11723285, PMID 26950369, PMID 25533960

Protein: Orexin receptor type 2 (gene HCRTR2, UniProt O43614, HMDBP14443); also called Ox-2-R, Ox2-R, Ox2R, Hypocretin receptor type 2